Ortholog: NADH dehydrogenase [ubiquinone] 1 alpha subcomplex assembly factor 4
KEGG ortholog K18161
Symbol: NDUFAF4

Pathways:
  Thermogenesis (map04714)

Diseases:
  Mitochondrial complex I deficiency (H00473)

Functional classification:
  KEGG Orthology (KO) > Brite Hierarchies > Protein families: genetic information processing > Mitochondrial biogenesis
  Mitochondrial biogenesis > Mitochondrial quality control factors > Mitochondrial respiratory chain complex assembly factors > Complex-I assembly factors

Genes in model organisms:
  Homo sapiens (human): NDUFAF4
  Mus musculus (house mouse): Ndufaf4
  Drosophila melanogaster (fruit fly): CG11722
  Rattus norvegicus (rat): Ndufaf4
  Danio rerio (zebrafish): ndufaf4

References:
  Karp CM et al. HRPAP20: a novel calmodulin-binding protein that increases breast cancer cell invasion. Oncogene 26:1780-8 (2007) doi:10.1038/sj.onc.1209980
  Saada A et al. Mutations in NDUFAF3 (C3ORF60), encoding an NDUFAF4 (C6ORF66)-interacting complex I assembly protein, cause fatal neonatal mitochondrial disease. Am J Hum Genet 84:718-27 (2009) doi:10.1016/j.ajhg.2009.04.020
